Candidate Homo sapiens genes, from OCR of the figure and alias matching: LTA, TNF, IL1B, TRADD, TRAF2, TRAF3, TRAF5, BIRC3, ATM, TAB1, TAB2, TAB3, CASP7, LRP6, MAP3K4, BBC3, NGF, MAP2K6, AXIN2, APC, NLK, CTNNB1, LRP5, GSK3B
Candidate Mus musculus genes, from OCR of the figure and alias matching: Lta, Tnf, Il1b, Tradd, Traf2, Traf3, Traf5, Atm, Tab1, Tab2, Tab3, Casp7, Rip, Lrp6, Map3k4, Bbc3, Ngf, Map2k6, Axin2, Apc, Nlk, Ctnnb1, Lrp5, Apk

Caption: Proteins derived from genes differentially expressed with temperature feature in important signaling pathways. Pathway analysis with the Kyoto Encyclopedia of Genes and Genomes () (KEGG) revealed where proteins derived from both κB genes (green) and non-κB genes (orange) are involved in key signaling pathways. Genes that were down-regulated at 40 °C compared with 37 °C are shown in italics; the remaining genes are up-regulated. Where gene and protein names differ, the gene name is given, for consistency. These interactions indicate that their differential expression of the associated genes could have important implications for future signal transduction through these pathways. To avoid bias, only interactions identified using KEGG are shown, leading to the omission of the roles of notable proteins such as A20 (TNFAIP3) in the NF-κB signaling pathway, and NEDD4L in the Wnt pathway.
Paper: Temperature regulates NF-κB dynamics and function through timing of A20 transcription. C. V. Harper, et al. Proc Natl Acad Sci U S A. 2018 May 29;115(22):E5243-E5249. PMC5984538, F4
Pathway figure: NFKB and Wnt signaling pathways
